type III secretory apparatus protein PcrD (pcrD, PA1703)

Organism: Pseudomonas aeruginosa PAO1
Location: Cytoplasmic Membrane
General function: negative regulation of protein secretion, protein transport, protein secretion